SLC16A10 (solute carrier family 16, member 10 (aromatic amino acid transporter))
Signalling relations curated in SPIKE. Organism: Homo sapiens.

- Upstream: MIR21 inhibits (-) SLC16A10. quantitative RT-PCR [Frankel 2008, PMID 17991735]